Pathway figure: STAT3 signaling pathway as an oncogene factor in GC cells
Paper: STAT3 Pathway in Gastric Cancer: Signaling, Therapeutic Targeting and Future Prospects. Milad Ashrafizadeh, et al. Biology (Basel). 2020 Jun;9(6):126. PMC7345582, F5
Possible Homo sapiens genes, matched automatically to the figure's text: CCND1, EZH2, STAT3, CD163, CD44
